Kinetic measurements of one enzymatic reaction
Homo sapiens: enzyme (EC 3.4.22.36).
  forward direction; rate law Michaelis-Menten; recombinant; pH 7.5, 37 °C; kcat/Km(Succinyl-YVAD-p-nitroanilide) 5e+04 M^-1 s^-1, concentration(Succinyl-YVAD-p-nitroanilide) 0.0001 M, Km(Succinyl-YVAD-p-nitroanilide) 2e-05 M, kcat 1 s^-1, concentration(unknown compound) 4.8e-09 M
Homo sapiens: enzyme (EC 3.4.22.57).
  forward direction; rate law Michaelis-Menten; recombinant; pH 7.5, 37 °C; kcat 0.8 s^-1, Km(Succinyl-YVAD-p-nitroanilide) 9e-05 M, concentration(Succinyl-YVAD-p-nitroanilide) 0.0004 M, concentration(unknown compound) 3.1e-08 M, kcat/Km(Succinyl-YVAD-p-nitroanilide) 8900 M^-1 s^-1

Reaction: H2O + Succinyl-YVAD-p-nitroanilide <-> Succinyl-YVAD + 4-Nitroaniline (SABIO-RK)